Organism: Homo sapiens
Source: CORUM
Cell line: Hela cells
Purification: molecular sieving; pull down
Reference: PMID 17952061

Subunits (3):
- AK2 (adenylate kinase 2): Adenylate kinase 2, mitochondrial
- CASP10 (caspase 10): Caspase-10
- FADD (Fas associated via death domain): FAS-associated death domain protein

Complex: AK2-FADD-caspase-10 (AFAC10) complex
AFAC10 complexes are detected in cells undergoing intrinsic cell death and AK2 promotes the association of caspase-10 with FADD. AK2 mediates a novel intrinsic apoptotic pathway that may be involved in tumorigenesis.
Functions: intrinsic apoptotic signaling pathway
